MNXR169028: reaction in the MetaNetX namespace

Reaction: reduced [NADPH--hemoprotein reductase] (MNXM1090405) + 17beta-estradiol (MNXM733896) + O2 (MNXM735438) = oxidized [NADPH--hemoprotein reductase] (MNXM1090406) + 6alpha-hydroxy-17beta-estradiol (MNXM38978) + H2O (WATER)
Not balanced or not checked.
Compounds:
- reduced [NADPH--hemoprotein reductase] (MNXM1090405; rheaG:11964)
- 17beta-estradiol (MNXM733896; chebi:16469), C18H24O2, charge 0, SMILES C[C@]12CC[C@@H]3C4=CC=C(O)C=C4CC[C@H]3[C@@H]1CC[C@@H]2O
- O2 (MNXM735438; chebi:15379), O2, charge 0, SMILES O=O
- oxidized [NADPH--hemoprotein reductase] (MNXM1090406; rheaG:11965)
- 6alpha-hydroxy-17beta-estradiol (MNXM38978; chebi:62847), C18H24O3, charge 0, SMILES C[C@]12CC[C@@H]3C4=CC=C(O)C=C4[C@@H](O)C[C@H]3[C@@H]1CC[C@@H]2O
- H2O (WATER; mnx:WATER), H2O, charge 0, SMILES [H]O[H]

The same reaction in each source database:
- Rhea 47284: 17beta-estradiol + reduced [NADPH--hemoprotein reductase] + O2 = 6alpha-hydroxy-17beta-estradiol + oxidized [NADPH--hemoprotein reductase] + H2O + H(+)
